Compound: MK826
KEGG compound C12017

Properties:
  Formula: C21H23N3O7S2
  Exact mass: 493.0977
  Mol weight: 493.5532

Cross-references:
  PubChem: 14174
  ChEBI: 29621
  NIKKAJI: J2.766.517I
